ModelSEED biochemistry: EC 2.2.1

59 reactions.

L-Aspartate4-semialdehyde + 6-deoxy-5-ketofructose 1-phosphate <=> Hydroxypyruvaldehyde phosphate + 2-Amino-3,7-dideoxy-D-threo-hept-6-ulosonic acid
  R08568, rxn15748; EC 2.2.1.-, 2.2.1.10, 4.1.2.-; KEGG R08568; MetaCyc RXN-10031; Rhea 25952, 25953, 25954, 25955; also called 2-amino-3,7-dideoxy-D-threo-hept-6-ulosonate synthase; L-aspartate 4-semialdehyde:1-deoxy-D-threo-hexo-2,5-diulose 6-phosphate methylglyoxaltransferase
2-Oxopropanal + beta-D-Fructose 1,6-bisphosphate <=> Glyceraldehyde3-phosphate + 6-deoxy-5-ketofructose 1-phosphate
  6-deoxy-5-ketofructose 1-phosphate synthase, rxn20827; EC 2.2.1.-; dG'0 3.4 +/- 0.5 kcal/mol (eQuilibrator); MetaCyc RXN-10053; Rhea 31911, 31912, 31913, 31914
2-Oxopropanal + D-fructose-1-phosphate <=> D-Glyceraldehyde + 6-deoxy-5-ketofructose 1-phosphate
  6-deoxy-5-ketofructose 1-phosphate synthase, rxn23417; EC 2.2.1.-, 2.2.1.11; dG'0 5.3 +/- 0.6 kcal/mol (eQuilibrator); KEGG R10050; MetaCyc RXN-13144; Rhea 32259, 32260, 32261, 32262; also called 2-oxopropanal:D-fructose 1-phosphate glycerone-phosphotransferase
ribose-5-phosphate + CPD-15709 <=> Glyceraldehyde3-phosphate + D-glycero-D-altro-octulose 8-phosphate
  unnamed reaction, rxn41311; EC 2.2.1.-; dG'0 1.0 +/- 0.3 kcal/mol (eQuilibrator); MetaCyc RXN-15790
D-fructose-6-phosphate + Glyceraldehyde3-phosphate <=> D-Xylulose5-phosphate + D-Erythrose4-phosphate
  D-Fructose 6-phosphate:D-glyceraldehyde-3-phosphate glycolaldehyde transferase, rxn00785; EC 2.2.1.1; dG'0 1.8 +/- 0.4 kcal/mol (openTECR); KEGG R01067; BiGG TKT2; also called D-Fructose 6-phosphate:D-glyceraldehyde-3-phosphate glycolaldehyde; beta-D-Fructose 6-phosphate:D-glyceraldehyde-3-phosphate; glycolaldehyde transferase; transketolase
Glyceraldehyde3-phosphate + Sedoheptulose7-phosphate <=> ribose-5-phosphate + D-Xylulose5-phosphate
  Sedoheptulose-7-phosphate:D-glyceraldehyde-3-phosphate glycolaldehyde transferase, rxn01200; EC 2.2.1.1; dG'0 0.3 +/- 0.3 kcal/mol (openTECR); KEGG R01641; MetaCyc 1TRANSKETO-RXN; Rhea 10508, 10509, 10510, 10511; also called Sedoheptulose-7-phosphate:D-glyceraldehyde-3-phosphate; TKT1; glycolaldehyde transferase; glycolaldehydetransferase
ribose-5-phosphate + Aminofructose 6-phosphate => Sedoheptulose7-phosphate + Iminoerythrose 4-phosphate
  sedoheptulose-7-phosphate:D-glyceraldehyde-3-phosphate glycolaldehydetransferase, rxn04443; EC 2.2.1.1; KEGG R06590; MetaCyc RXN-9583; also called 1-deoxy-1-imino-D-erythrose 4-phosphate synthase; sedoheptulose-7-phosphate:D-glyceraldehyde-3-phosphate
TPP + D-Xylulose5-phosphate <=> Glyceraldehyde3-phosphate + 2-(1,2-Dihydroxyethyl)-TPP
  D-xylulose-5-phosphate:thiamin diphosphate glycolaldehydetransferase, rxn04676; EC 2.2.1.1, 2.2.1.3; dG'0 0.8 +/- 0.5 kcal/mol (eQuilibrator); KEGG R06861; also called D-xylulose-5-phosphate:thiamin diphosphate; alpha,beta-dihydroxyethyl-TPP:D-glyceraldehyde-3-phosphate; alpha,beta-dihydroxyethyl-TPP:D-glyceraldehyde-3-phosphate glycolaldehydetransferase
TPP + Sedoheptulose7-phosphate <=> ribose-5-phosphate + 2-(1,2-Dihydroxyethyl)-TPP
  D-Sedoheptulose-7-phosphate:thiamin diphosphate glycolaldehydetransferase, rxn04678; EC 2.2.1.1; dG'0 1.6 +/- 0.6 kcal/mol (eQuilibrator); KEGG R06863; also called D-Sedoheptulose-7-phosphate:thiamin diphosphate
Glyceraldehyde3-phosphate + Sedoheptulose7-phosphate <=> D-Xylulose5-phosphate + alpha-D-Ribose 5-phosphate
  Sedoheptulose-7-phosphate:D-glyceraldehyde-3-phosphate glycolaldehyde transferase, rxn15228; EC 2.2.1.1; dG'0 0.3 +/- 0.3 kcal/mol (openTECR); KEGG R01641; BiGG TKT1; also called transketolase
Glyceraldehyde3-phosphate + beta-D-Fructose 6-phosphate <=> D-Xylulose5-phosphate + D-Erythrose4-phosphate
  beta-D-Fructose 6-phosphate:D-glyceraldehyde-3-phosphate glycolaldehyde transferase, rxn15271; EC 2.2.1.1; dG'0 1.8 +/- 0.4 kcal/mol (openTECR); KEGG R01830; MetaCyc 2TRANSKETO-RXN; Rhea 27626, 27627, 27628, 27629; also called D-Fructose 6-phosphate:D-glyceraldehyde-3-phosphate glycolaldehyde transferase
Aminofructose 6-phosphate + alpha-D-Ribose 5-phosphate => Sedoheptulose7-phosphate + Iminoerythrose 4-phosphate
  sedoheptulose-7-phosphate:D-glyceraldehyde-3-phosphate glycolaldehydetransferase, rxn15630; EC 2.2.1.1; KEGG R06590
TPP + Sedoheptulose7-phosphate <=> 2-(1,2-Dihydroxyethyl)-TPP + alpha-D-Ribose 5-phosphate
  D-Sedoheptulose-7-phosphate:thiamin diphosphate glycolaldehydetransferase, rxn15640; EC 2.2.1.1; dG'0 1.7 +/- 0.7 kcal/mol (eQuilibrator); KEGG R06863
Glyceraldehyde3-phosphate + Sedoheptulose7-phosphate <=> ribose-5-phosphate + D-Xylulose5-phosphate
  1TRANSKETO-RXN.d, rxn27495; EC 2.2.1.1; dG'0 0.3 +/- 0.3 kcal/mol (openTECR); KEGG R01641; MetaCyc 1TRANSKETO-RXN; Rhea 10508, 10509, 10510, 10511; also called Sedoheptulose-7-phosphate:D-glyceraldehyde-3-phosphate; Sedoheptulose-7-phosphate:D-glyceraldehyde-3-phosphate glycolaldehyde transferase; TKT1; glycolaldehyde transferase; obsolete duplicate of rxn01200
D-Xylulose5-phosphate + D-Erythrose4-phosphate <=> Glyceraldehyde3-phosphate + beta-D-Fructose 6-phosphate
  D-Fructose 6-phosphate:D-glyceraldehyde-3-phosphate glycolaldehyde transferase, rxn27536; EC 2.2.1.1; dG'0 -1.8 +/- 0.4 kcal/mol (openTECR); KEGG R01830; MetaCyc 2TRANSKETO-RXN; Rhea 27626, 27627, 27628, 27629; also called beta-D-Fructose 6-phosphate:D-glyceraldehyde-3-phosphate glycolaldehyde transferase; obsolete duplicate of rxn15271
ribose-5-phosphate + L-Xylulose 5-phosphate <=> Glyceraldehyde3-phosphate + Sedoheptulose7-phosphate
  1TRANSKETO-RXN, rxn30570; EC 2.2.1.1; dG'0 -0.3 +/- 0.3 kcal/mol (openTECR); also called Transketolase
D-Erythrose4-phosphate + L-Xylulose 5-phosphate <=> Glyceraldehyde3-phosphate + beta-D-Fructose 6-phosphate
  2TRANSKETO-RXN, rxn30577; EC 2.2.1.1; dG'0 -1.8 +/- 0.4 kcal/mol (openTECR); also called Transketolase
D-fructose-6-phosphate + Glyceraldehyde3-phosphate <=> D-Xylulose5-phosphate + D-Erythrose4-phosphate
  transketolase, putative, rxn31366; EC 2.2.1.1; dG'0 1.8 +/- 0.4 kcal/mol (openTECR); KEGG R01067; BiGG TKT2; also called D-Fructose 6-phosphate:D-glyceraldehyde-3-phosphate glycolaldehyde; D-Fructose 6-phosphate:D-glyceraldehyde-3-phosphate glycolaldehyde transferase; beta-D-Fructose 6-phosphate:D-glyceraldehyde-3-phosphate; glycolaldehyde transferase; obsolete duplicate of rxn00785
D-Erythrose4-phosphate + L-Xylulose 5-phosphate <=> Glyceraldehyde3-phosphate + beta-D-Fructose 6-phosphate
  Transketolase, rxn33863; EC 2.2.1.1; dG'0 -1.8 +/- 0.4 kcal/mol (openTECR); also called 2TRANSKETO-RXN; obsolete duplicate of rxn30577
ribose-5-phosphate + L-Xylulose 5-phosphate <=> Glyceraldehyde3-phosphate + Sedoheptulose7-phosphate
  Transketolase, rxn33864; EC 2.2.1.1; dG'0 -0.3 +/- 0.3 kcal/mol (openTECR); also called 1TRANSKETO-RXN; obsolete duplicate of rxn30570
L-Xylulose 5-phosphate + Cytosolic Ribose 5 Phosphate <=> Glyceraldehyde3-phosphate + Sedoheptulose7-phosphate
  Transketolase, rxn33865; EC 2.2.1.1; not balanced as written (CPDFORMERROR)
D-Xylulose5-phosphate + alpha-D-Ribose 5-phosphate <=> Glyceraldehyde3-phosphate + Sedoheptulose7-phosphate
  transketolase, rxn34273; EC 2.2.1.1; dG'0 -0.3 +/- 0.3 kcal/mol (openTECR); KEGG R01641; BiGG TKT1; also called Sedoheptulose-7-phosphate:D-glyceraldehyde-3-phosphate glycolaldehyde transferase; obsolete duplicate of rxn15228
ribose-5-phosphate + Aminofructose 6-phosphate => Sedoheptulose7-phosphate + Iminoerythrose 4-phosphate
  RXN-9583.d, rxn38499; EC 2.2.1.1; KEGG R06590; MetaCyc RXN-9583; also called 1-deoxy-1-imino-D-erythrose 4-phosphate synthase; sedoheptulose-7-phosphate:D-glyceraldehyde-3-phosphate; sedoheptulose-7-phosphate:D-glyceraldehyde-3-phosphate glycolaldehydetransferase; obsolete duplicate of rxn04443
Glyceraldehyde3-phosphate + Sedoheptulose7-phosphate <=> D-fructose-6-phosphate + D-Erythrose4-phosphate
  sedoheptulose-7-phosphate:D-glyceraldehyde-3-phosphate glyceronetransferase, rxn01333; EC 2.2.1.2; dG'0 0.0 +/- 0.3 kcal/mol (openTECR); KEGG R01827, R08575; MetaCyc TRANSALDOL-RXN; BiGG TAL, TALA; also called Sedoheptulose-7-phosphate:D-glyceraldehyde-3-phosphate; Transaldolase; dihydroxyacetone synthase; dihydroxyacetonetransferase
Glyceraldehyde3-phosphate + Sedoheptulose7-phosphate <=> D-fructose-6-phosphate + D-Erythrose4-phosphate
  sedoheptulose-7-phosphate:D-glyceraldehyde-3-phosphate glyceronetransferase, rxn15751; EC 2.2.1.2; dG'0 0.0 +/- 0.3 kcal/mol (openTECR); KEGG R01827, R08575; MetaCyc TRANSALDOL-RXN; BiGG TAL, TALA; also called Sedoheptulose-7-phosphate:D-glyceraldehyde-3-phosphate; Transaldolase; dihydroxyacetone synthase; dihydroxyacetonetransferase; obsolete duplicate of rxn01333, rxn33316, rxn33318
Glyceraldehyde3-phosphate + Sedoheptulose7-phosphate <=> D-Erythrose4-phosphate + beta-D-Fructose 6-phosphate
  TRANSALDOL-RXN.d, rxn29919; EC 2.2.1.2; dG'0 0.0 +/- 0.3 kcal/mol (openTECR); KEGG R01827; MetaCyc TRANSALDOL-RXN; Rhea 17053, 17054, 17055, 17056
Glyceraldehyde3-phosphate + Sedoheptulose7-phosphate <=> D-fructose-6-phosphate + D-Erythrose4-phosphate
  Transaldolase, rxn33316; EC 2.2.1.2; dG'0 0.0 +/- 0.3 kcal/mol (openTECR); KEGG R01827, R08575; MetaCyc TRANSALDOL-RXN; BiGG TAL, TALA; also called Sedoheptulose-7-phosphate:D-glyceraldehyde-3-phosphate; dihydroxyacetone synthase; dihydroxyacetonetransferase; formaldehyde transketolase; obsolete duplicate of rxn01333, rxn15751, rxn33318
Glyceraldehyde3-phosphate + Sedoheptulose7-phosphate <=> D-fructose-6-phosphate + D-Erythrose4-phosphate
  Transaldolase, rxn33318; EC 2.2.1.2; dG'0 0.0 +/- 0.3 kcal/mol (openTECR); KEGG R01827, R08575; MetaCyc TRANSALDOL-RXN; BiGG TAL, TALA; also called Sedoheptulose-7-phosphate:D-glyceraldehyde-3-phosphate; dihydroxyacetone synthase; dihydroxyacetonetransferase; formaldehyde transketolase; obsolete duplicate of rxn01333, rxn15751, rxn33316
Formaldehyde + D-Xylulose5-phosphate <=> Glyceraldehyde3-phosphate + Glycerone
  D-Xylulose-5-phosphate:formaldehyde glycolaldehydetransferase, rxn01048; EC 2.2.1.3; dG'0 -4.3 +/- 0.7 kcal/mol (eQuilibrator); KEGG R01440; MetaCyc FORMALDEHYDE-TRANSKETOLASE-RXN; Rhea 24264, 24265, 24266, 24267; also called dihydroxyacetone synthase; formaldehyde transketolase
Formaldehyde + 2-(1,2-Dihydroxyethyl)-TPP <=> TPP + Glycerone
  alpha,beta-Dihydroxyethyl-TPP:formaldehyde glycolaldehydetransferase, rxn04677; EC 2.2.1.3; dG'0 -5.1 +/- 0.7 kcal/mol (eQuilibrator); KEGG R06862
Formaldehyde + D-Xylulose5-phosphate <=> Glyceraldehyde3-phosphate + Glycerone
  formaldehyde transketolase, rxn19714; EC 2.2.1.3; dG'0 -4.3 +/- 0.7 kcal/mol (eQuilibrator); KEGG R01440; MetaCyc FORMALDEHYDE-TRANSKETOLASE-RXN; Rhea 24264, 24265, 24266, 24267; also called D-Xylulose-5-phosphate:formaldehyde glycolaldehydetransferase; D-xylulose-5-phosphate:formaldehyde glycolaldehydetransferase; dihydroxyacetone synthase; obsolete duplicate of rxn01048
ribose-5-phosphate + ACTN <=> Acetaldehyde + 1-Deoxy-D-altro-heptulose 7-phosphate
  3-Hydroxybutan-2-one:D-ribose-5-phosphate aldehydetransferase, rxn01687; EC 2.2.1.4; dG'0 0.2 +/- 0.5 kcal/mol (eQuilibrator); KEGG R02345; MetaCyc 2.2.1.4-RXN; Rhea 21504, 21505, 21506, 21507; also called 1-deoxy-D-altro-heptulose-7-phosphate synthase; 1-deoxy-D-altro-heptulose-7-phosphate synthetase; 3-hydroxybutan-2-one:D-ribose-5-phosphate aldehydetransferase [wrong substrate name]; acetoin-ribose-5-phosphate transaldolase
(R)-Acetoin + alpha-D-Ribose 5-phosphate <=> Acetaldehyde + 1-Deoxy-D-altro-heptulose 7-phosphate
  3-Hydroxybutan-2-one:D-ribose-5-phosphate aldehydetransferase, rxn15320; EC 2.2.1.4; dG'0 0.8 +/- 0.5 kcal/mol (eQuilibrator); KEGG R02345
CO2 + 2-Hydroxy-3-oxoadipate <=> 2-Oxoglutarate + Glyoxalate + H+
  2-oxoglutarate:glyoxylate succinaldehydetransferase (decarboxylating), rxn00332; EC 2.2.1.5; dG'0 10.6 +/- 1.2 kcal/mol (Group contribution); KEGG R00474; MetaCyc 2-HYDROXY-3-OXOADIPATE-SYNTHASE-RXN; Rhea 14341, 14342, 14343, 14344; also called 2-Hydroxy-3-oxoadipate glyoxylate-lyase (carboxylating); 2-hydroxy-3-oxoadipate glyoxylate-lyase (carboxylating); 2-hydroxy-3-oxoadipate synthase; alpha-ketoglutaric-glyoxylic carboligase
2 Pyruvate + H+ => CO2 + ALCTT
  pyruvate:pyruvate acetaldehydetransferase (decarboxylating), rxn00003; EC 2.2.1.6; KEGG R00006; BiGG ILV2_2; also called 2-acetolactate pyruvate-lyase (carboxylating); Acetolactate synthase; Acetolactate synthase catalytic subunit; acetolactate synthase (Also catalyzes ACHBS)
TPP + ALCTT <=> Pyruvate + 2-Hydroxyethyl-ThPP
  2-Acetolactate pyruvate-lyase (carboxylating), rxn02185; EC 2.2.1.6; dG'0 1.1 +/- 0.5 kcal/mol (eQuilibrator); KEGG R03050
2-Oxobutyrate + 2-Hydroxyethyl-ThPP <=> TPP + 2-Aceto-2-hydroxybutanoate
  (S)-2-Aceto-2-hydroxybutanoate pyruvate-lyase (carboxylating), rxn03194; EC 2.2.1.6; KEGG R04673; Rhea 33691, 33692, 33693, 33694; also called acetolactate synthase, 2-Aceto-2-hydroxybutanoate forming
Pyruvate + H+ + 2-Oxobutyrate => CO2 + 2-Aceto-2-hydroxybutanoate
  pyruvate:2-oxobutanoate acetaldehydetransferase (decarboxylating), rxn08043; EC 2.2.1.6; dG'0 -10.6 +/- 1.2 kcal/mol (Group contribution); KEGG R08648; MetaCyc ACETOOHBUTSYN-RXN; BiGG ACHBS, ACHBSm; Rhea 27654, 27655, 27656, 27657; also called 2-aceto-2-hydroxy-butyrate synthase; 2-aceto-2-hydroxybutanoate synthase; Acetolactate synthase
2 Pyruvate + H+ => CO2 + (S)-2-Acetolactate
  pyruvate:pyruvate acetaldehydetransferase (decarboxylating), rxn15021; EC 2.2.1.6, 4.1.3.18; KEGG R00226; MetaCyc ACETOLACTSYN-RXN; BiGG ACLS, ACLSm; Rhea 25249, 25250, 25251, 25252; also called (S)-2-acetolactate pyruvate-lyase (carboxylating); Acetolactate synthase; acetohydroxy acid synthetase; acetohydroxyacid synthase
TPP + (S)-2-Acetolactate <=> Pyruvate + 2-Hydroxyethyl-ThPP
  (S)-2-Acetolactate pyruvate-lyase (carboxylating), rxn15491; EC 2.2.1.6; dG'0 1.1 +/- 0.5 kcal/mol (eQuilibrator); KEGG R04672; MetaCyc RXN-14037; Rhea 24805, 24806, 24807, 24808; also called 2-Acetolactate pyruvate-lyase (carboxylating)
Pyruvate + H+ + 2-Oxobutyrate => CO2 + 2-Aceto-2-hydroxybutanoate
  2-aceto-2-hydroxy-butyrate synthase, rxn19030; EC 2.2.1.6; dG'0 -10.6 +/- 1.2 kcal/mol (Group contribution); KEGG R08648; MetaCyc ACETOOHBUTSYN-RXN; BiGG ACHBS, ACHBSm; Rhea 27654, 27655, 27656, 27657; also called 2-aceto-2-hydroxybutanoate synthase; Acetolactate synthase; pyruvate:2-oxobutanoate acetaldehydetransferase (decarboxylating); obsolete duplicate of rxn08043, rxn27667, rxn30333
2 Pyruvate + H+ => CO2 + (S)-2-Acetolactate
  Acetolactate synthase, rxn27664; EC 2.2.1.6, 4.1.3.18; KEGG R00226; MetaCyc ACETOLACTSYN-RXN; BiGG ACLS, ACLSm; Rhea 25249, 25250, 25251, 25252; also called (S)-2-acetolactate pyruvate-lyase (carboxylating); acetohydroxy acid synthetase; acetohydroxyacid synthase; acetolactate pyruvate-lyase (carboxylating); obsolete duplicate of rxn15021, rxn30334
Pyruvate + H+ + 2-Oxobutyrate => CO2 + 2-Aceto-2-hydroxybutanoate
  Acetolactate synthase, rxn27667; EC 2.2.1.6; dG'0 -10.6 +/- 1.2 kcal/mol (Group contribution); KEGG R08648; MetaCyc ACETOOHBUTSYN-RXN; BiGG ACHBS, ACHBSm; Rhea 27654, 27655, 27656, 27657; also called 2-aceto-2-hydroxy-butyrate synthase; 2-aceto-2-hydroxybutanoate synthase; pyruvate:2-oxobutanoate acetaldehydetransferase (decarboxylating); obsolete duplicate of rxn08043, rxn19030, rxn30333
2 Pyruvate + H+ => CO2 + ALCTT
  Acetolactate synthase catalytic subunit, mitochondrial, rxn30144; EC 2.2.1.6; KEGG R00006; BiGG ILV2_2; also called 2-acetolactate pyruvate-lyase (carboxylating); Acetolactate synthase; Acetolactate synthase catalytic subunit; acetolactate synthase (Also catalyzes ACHBS); obsolete duplicate of rxn00003, rxn33164
Pyruvate + H+ + 2-Oxobutyrate => CO2 + 2-Aceto-2-hydroxybutanoate
  2-aceto-2-hydroxybutanoate synthase, mitochondrial, rxn30333; EC 2.2.1.6; dG'0 -10.6 +/- 1.2 kcal/mol (Group contribution); KEGG R08648; MetaCyc ACETOOHBUTSYN-RXN; BiGG ACHBS, ACHBSm; Rhea 27654, 27655, 27656, 27657; also called 2-aceto-2-hydroxy-butyrate synthase; 2-aceto-2-hydroxybutanoate synthase; Acetolactate synthase; pyruvate:2-oxobutanoate acetaldehydetransferase (decarboxylating); obsolete duplicate of rxn08043, rxn19030, rxn27667
2 Pyruvate + H+ => CO2 + (S)-2-Acetolactate
  acetolactate synthase, mitochondrial, rxn30334; EC 2.2.1.6, 4.1.3.18; KEGG R00226; MetaCyc ACETOLACTSYN-RXN; BiGG ACLS, ACLSm; Rhea 25249, 25250, 25251, 25252; also called (S)-2-acetolactate pyruvate-lyase (carboxylating); Acetolactate synthase; acetohydroxy acid synthetase; acetohydroxyacid synthase; obsolete duplicate of rxn15021, rxn27664
2-Oxobutyrate + 2-Hydroxyethyl-ThPP <=> TPP + 2-Aceto-2-hydroxybutanoate
  (S)-2-Aceto-2-hydroxybutanoate pyruvate-lyase (carboxylating), rxn31792; EC 2.2.1.6; KEGG R04673; Rhea 33691, 33692, 33693, 33694; also called acetolactate synthase, 2-Aceto-2-hydroxybutanoate forming; obsolete duplicate of rxn03194, rxn35526
Pyruvate + 2-Hydroxyethyl-ThPP <=> TPP + (S)-2-Acetolactate
  (S)-2-Acetolactate pyruvate-lyase (carboxylating), rxn32060; EC 2.2.1.6; dG'0 -1.1 +/- 0.5 kcal/mol (eQuilibrator); KEGG R04672; MetaCyc RXN-14037; Rhea 24805, 24806, 24807, 24808; also called 2-Acetolactate pyruvate-lyase (carboxylating); obsolete duplicate of rxn15491, rxn34626
2 Pyruvate + H+ => CO2 + ALCTT
  Acetolactate synthase, rxn33164; EC 2.2.1.6; KEGG R00006; BiGG ILV2_2; also called 2-acetolactate pyruvate-lyase (carboxylating); Acetolactate synthase catalytic subunit; acetolactate synthase (Also catalyzes ACHBS); acetolactate synthase large subunit; obsolete duplicate of rxn00003, rxn30144
Pyruvate + 2-Hydroxyethyl-ThPP <=> TPP + ALCTT
  2-Acetolactate pyruvate-lyase (carboxylating), rxn33391; EC 2.2.1.6; dG'0 -1.1 +/- 0.5 kcal/mol (eQuilibrator); KEGG R03050; obsolete duplicate of rxn02185
Pyruvate + 2-Hydroxyethyl-ThPP <=> TPP + (S)-2-Acetolactate
  2-Acetolactate pyruvate-lyase (carboxylating), mitochondria, rxn34626; EC 2.2.1.6; dG'0 -1.1 +/- 0.5 kcal/mol (eQuilibrator); KEGG R04672; MetaCyc RXN-14037; Rhea 24805, 24806, 24807, 24808; also called (S)-2-Acetolactate pyruvate-lyase (carboxylating); 2-Acetolactate pyruvate-lyase (carboxylating); obsolete duplicate of rxn15491, rxn32060
2-Oxobutyrate + 2-Hydroxyethyl-ThPP <=> TPP + 2-Aceto-2-hydroxybutanoate
  acetolactate synthase, 2-Aceto-2-hydroxybutanoate forming, rxn35526; EC 2.2.1.6; KEGG R04673; Rhea 33691, 33692, 33693, 33694; also called (S)-2-Aceto-2-hydroxybutanoate pyruvate-lyase (carboxylating); obsolete duplicate of rxn03194, rxn31792
Pyruvate + H+ + Glyceraldehyde3-phosphate <=> CO2 + 1-deoxy-D-xylulose5-phosphate
  1-Deoxy-D-xylulose-5-phosphate pyruvate-lyase (carboxylating), rxn03909; EC 2.2.1.7; dG'0 -8.1 +/- 1.3 kcal/mol (Group contribution); KEGG R05636; MetaCyc DXS-RXN; BiGG DXPS; Rhea 12605, 12606, 12607, 12608; also called 1-deoxy-D-xylulose 5-phosphate synthase; 1-deoxy-D-xylulose-5-phosphate synthase; 1-deoxy-D-xylulose5-phosphatesynthase; DXP-synthase
Pyruvate + H+ + Glyceraldehyde3-phosphate <=> CO2 + 1-deoxy-D-xylulose5-phosphate
  1-deoxy-D-xylulose-5-phosphate synthase, rxn27845; EC 2.2.1.7; dG'0 -8.1 +/- 1.3 kcal/mol (Group contribution); KEGG R05636; MetaCyc DXS-RXN; BiGG DXPS; Rhea 12605, 12606, 12607, 12608; also called 1-Deoxy-D-xylulose-5-phosphate pyruvate-lyase (carboxylating); 1-deoxy-D-xylulose 5-phosphate synthase; 1-deoxy-D-xylulose-5-phosphate pyruvate-lyase (carboxylating); 1-deoxy-D-xylulose5-phosphatesynthase; obsolete duplicate of rxn03909
L-Threonine + Fluoroacetaldehyde <=> Acetaldehyde + 4-Fluoro-L-threonine
  fluoroacetaldehyde:L-threonine aldehydetransferase, rxn05014; EC 2.2.1.8; dG'0 2.4 +/- 0.7 kcal/mol (eQuilibrator); KEGG R07247; MetaCyc RXN-11747; Rhea 11748, 11749, 11750, 11751; also called fluorothreonine transaldolase
2-Oxoglutarate + H+ + Isochorismate <=> CO2 + 2-Succinyl-5-enolpyruvyl-6-hydroxy-3-cyclohexene-1-carboxylate
  2-succinyl-5-enolpyruvyl-6-hydroxy-3-cyclohexene-1-carboxylate synthase, rxn11702; EC 2.2.1.9; KEGG R08165; MetaCyc 2.5.1.64-RXN; Rhea 25593, 25594, 25595, 25596; also called 2-succinyl-5-enolpyruvyl-6-hydroxy-3-cyclohexene-1-carboxylate; 2-succinyl-5-enolpyruvyl-6-hydroxy-3-cyclohexene-1-carboxylic-acid synthase; MenD; SEPHCHC synthase
2-Oxoglutarate + H+ + Isochorismate <=> CO2 + 2-Succinyl-5-enolpyruvyl-6-hydroxy-3-cyclohexene-1-carboxylate
  SEPHCHC synthase, rxn17648; EC 2.2.1.9; KEGG R08165; MetaCyc 2.5.1.64-RXN; Rhea 25593, 25594, 25595, 25596; also called 2-succinyl-5-enolpyruvyl-6-hydroxy-3-cyclohexene-1-carboxylate; 2-succinyl-5-enolpyruvyl-6-hydroxy-3-cyclohexene-1-carboxylate synthase; 2-succinyl-5-enolpyruvyl-6-hydroxy-3-cyclohexene-1-carboxylic-acid synthase; MenD; obsolete duplicate of rxn11702
D-fructose-1,6-bisphosphate + 2-Oxopropanal <=> Glyceraldehyde3-phosphate + 6-deoxy-5-ketofructose 1-phosphate
  2-oxopropanal:D-fructose 1,6-bisphosphate glycerone-phosphotransferase, rxn39985; EC 2.2.1.11; dG'0 3.8 +/- 0.6 kcal/mol (eQuilibrator); KEGG R10049
Pyruvate + H+ + Chalcone => CO2 + (R)-1,3-diphenyl-pentane-1,4-dione
  unnamed reaction, rxn40519; EC 2.2.1.12; MetaCyc RXN-15774